Equation: 2-hydroxy-4-oxobutane-1,2,4-tricarboxylate = oxaloacetate + pyruvate
Participants:
- 2-hydroxy-4-oxobutane-1,2,4-tricarboxylate: CHEBI:58075; formula C7H5O8, charge -3; SMILES O=C([O-])CC(O)(CC(=O)C(=O)[O-])C(=O)[O-]
- oxaloacetate [oxaloacetate(2−)]: CHEBI:16452; formula C4H2O5, charge -2; SMILES O=C([O-])CC(=O)C(=O)[O-]
- pyruvate: CHEBI:15361; formula C3H3O3, charge -1; SMILES CC(=O)C(=O)[O-]
Reaction SMILES (left to right): O=C([O-])CC(O)(CC(=O)C(=O)[O-])C(=O)[O-]>>O=C([O-])CC(=O)C(=O)[O-].CC(=O)C(=O)[O-]
Status: approved, chemically balanced.

Enzymes curated in Swiss-Prot (4 proteins, 4 organisms):
- Pseudomonas putida (strain ATCC 47054 / DSM 6125 / CFBP 8728 / NCIMB 11950 / KT2440): galC (Q88JX9; experimental; PMID:21219457)
- Pseudomonas putida (strain ATCC 700007 / DSM 6899 / JCM 31910 / BCRC 17059 / LMG 24140 / F1): Pput_1361 (A5W059; experimental; PMID:20843800)
- Pseudomonas straminea (Phytopseudomonas straminea): proA (Q9AQI0; experimental; PMID:11826967, PMID:2229032)
- Sphingobium sp. (strain NBRC 103272 / SYK-6): ligK (G2IQQ8; physiological direction left-to-right; experimental; PMID:12486039)

Literature: PMID:21219457, PMID:6841353, PMID:4347922, PMID:7154956, PMID:2229032, PMID:5076765

Enzyme classification: EC 4.1.3.17, 4-hydroxy-4-methyl-2-oxoglutarate aldolase
Gene Ontology function: GO:0047443 4-hydroxy-4-methyl-2-oxoglutarate aldolase activity
Cross-references: KEGG R00350; MetaCyc RXN-2464
Rhea entry RHEA:28935.
